# GDP-6-deoxy-D-mannose:NADP+ 4-oxidoreductase
KEGG reaction R03399

Equation
GDP-6-deoxy-D-mannose + NADP+ <=> GDP-4-dehydro-6-deoxy-D-mannose + NADPH + H+

Compounds
NADPH (C00005, C21H30N7O17P3)
NADP+ (C00006, C21H29N7O17P3)
H+ (C00080, H)
GDP-4-dehydro-6-deoxy-D-mannose (C01222, C16H23N5O15P2)
GDP-6-deoxy-D-mannose (C03117, C16H25N5O15P2)

Substrate-product pairs
NADPH / NADP+ (RC00001)
GDP-4-dehydro-6-deoxy-D-mannose / GDP-6-deoxy-D-mannose (RC00182)

Pathways
Fructose and mannose metabolism (map00051)
Biosynthesis of various nucleotide sugars (map00541)
Metabolic pathways (map01100)
Biosynthesis of nucleotide sugars (map01250)

Modules
GDP-D-Rha biosynthesis, GDP-Man => GDP-D-Rha (M01018)

Enzymes
GDP-4-dehydro-D-rhamnose reductase (EC 1.1.1.187)
GDP-4-dehydro-6-deoxy-D-mannose reductase (EC 1.1.1.281)

Orthologs
GDP-4-dehydro-6-deoxy-D-mannose reductase (rmd, K15856)

Comment
NAD+ (see R03397)

Cross-references
RHEA: 13832
